One subsystem of iB21_1397, a genome-scale metabolic model of Escherichia coli BL21(DE3): 8 reactions and 4 genes.

1. LPS heptose kinase II  LPS core synthesis
   ATP + Heptosyl-phospho-heptosyl-heptosyl-kdo2-lipidA -> ADP + H+ + R1 inner core oligosaccharide lipid A E coli  (cytosol)
   Genes: ybl155

2. Glucosyltransferase I LPS R1 core synthesis
   R1 glucosyl inner core oligosaccharide lipid A + UDPglucose -> R1 glucosyl glucosyl inner core oligosaccharide lipid A + H+ + UDP  (cytosol)
   Genes: ybl153

3. Galactosyltransferase I  LPS R1 core synthesis
   R1 glucosyl glucosyl glucosyl inner core oligosaccharide lipid A + UDPgalactose -> R1 galactosyl glucosyl glucosyl glucosyl inner core oligosaccharide lipid A + H+ + UDP  (cytosol)
   Genes: ybl157

4. Galactosyltransferase II  LPS R1 core synthesis
   R1 galactosyl glucosyl glucosyl glucosyl inner core oligosaccharide lipid A + UDPgalactose -> Core oligosaccharide lipid A + H+ + UDP  (cytosol)
   Genes: ybl154

5. Glucosyltransferase I LPS R1 core synthesis
   R1 glucosyl inner core oligosaccharide lipid A with laurate + UDPglucose -> R1 glucosyl glucosyl inner core oligosaccharide lipid A with laurate + H+ + UDP  (cytosol)
   Genes: ybl153

6. Galactosyltransferase I  LPS R1 core synthesis
   R1 glucosyl glucosyl glucosyl inner core oligosaccharide lipid A with laurate + UDPgalactose -> R1 galactosyl glucosyl glucosyl glucosyl inner core oligosaccharide lipid A with laurate + H+ + UDP  (cytosol)
   Genes: ybl157

7. Galactosyltransferase II  LPS R1 core synthesis
   R1 galactosyl glucosyl glucosyl glucosyl inner core oligosaccharide lipid A with laurate + UDPgalactose -> Core oligosaccharide lipid A with laurate + H+ + UDP  (cytosol)
   Genes: ybl154

8. LPS heptose kinase II  LPS core synthesis
   ATP + Heptosyl phospho heptosyl heptosyl kdo2 lipidA with laurate -> ADP + H+ + R1 inner core oligosaccharide lipid A E coli with laurate  (cytosol)
   Genes: ybl155

Genes: ybl155, ybl153, ybl154, ybl157

Subsystem: Lipopolysaccharide Biosynthesis,  Recycling